THBD: pathway-derived functional interactions
Reactome functional interaction network. Organism: Homo sapiens.

THBD acts on [catalysis] PROC, PROCR.
THBD is acted on by [activation] PF4, PF4V1.
THBD is acted on by [expression control] ETS1, ETS2, NFKB1.
THBD is functionally linked, without direction, to [same complex, shared input] F2.